tRNA modification GTPase MnmE (gene MNME, UniProt Q0BW92, HMDBP13535)

Organism: Granulibacter bethesdensis CGDNIH1
EC: 3.6.-.-
Specific function: Exhibits a very high intrinsic GTPase hydrolysis rate. Involved in the addition of a carboxymethylaminomethyl (cmnm) group at the wobble position (U34) of certain tRNAs, forming tRNA-cmnm(5)s(2)U34.
Domains: MMR_HSR1 (PF01926), TrmE_N (PF10396), MnmE_helical (PF12631)

Associated metabolites
Formyltetrahydrofolate

Gene Ontology
Biological process: tRNA modification
Cellular component: cytoplasm
Molecular function: metal ion binding; GTPase activity; GTP binding

References
PMID 17827295